iHN637: Vitamins & Cofactor Biosynthesis
Organism: Clostridium ljungdahlii DSM 13528
56 reactions and 43 genes.

- 5-amino-1-(5-phospho-D-ribosyl)imidazole -> 5-hydroxybenzimidazole + Formate + Ammonium + Phosphate in the cytosol. 5-hydroxybenzimidazole synthase, no gene assigned.
- 5-hydroxybenzimidazole + 2 S-Adenosyl-L-methionine + NADPH -> 2 S-Adenosyl-L-homocysteine + 5,6-Dimethylbenzimidazole + H2O + H+ + NADP+ in the cytosol. 5-hydroxybenzimidazole methyltransferase, no gene assigned.
- 5,6-Dimethylbenzimidazole + Nicotinate D-ribonucleotide -> N1-(5-Phospho-alpha-D-ribosyl)-5,6-dimethylbenzimidazole + H+ + Nicotinate in the cytosol. Nicotinate-nucleotide dimethylbenzimidazole phosphoribosyltransferase (EC 2.4.2.21), encoded by cobT [CLJU_RS15740].
- Apoprotein + CoA -> Acyl carrier protein + H+ + Adenosine 3',5'-bisphosphate in the cytosol. Acyl-carrier protein synthase (EC 2.7.8.7), encoded by CLJU_RS01470.
- 5-Amino-6-(5'-phosphoribosylamino)uracil + H+ + NADPH -> 5-Amino-6-(5'-phosphoribitylamino)uracil + NADP+ in the cytosol. 5-amino-6-(5-phosphoribosylamino)uracil reductase (EC 1.1.1.193), encoded by CLJU_RS10840.
- ATP + Biotin + H+ -> Biotinyl 5 AMP + Diphosphate in the cytosol. Biotin acetyl CoA carboxylase ligase (EC 6.3.4.10, 6.2.1.11, 6.3.4.15, 6.3.4.11, 6.3.4.9), encoded by CLJU_RS13140.
- ATP + Cobinamide + H+ <-> Adenosyl cobinamide + Inorganic triphosphate in the cytosol. Cobinamide adenyltransferase (EC 2.5.1.17), encoded by CLJU_RS15680.
- Adenosyl cobinamide + ATP -> Adenosyl cobinamide phosphate + ADP + H+ in the cytosol. Adenosyl cobinamide kinase (EC 2.7.1.156), encoded by CLJU_RS17490.
- Adenosyl cobinamide phosphate + GTP + H+ -> Adenosine-GDP-cobinamide + Diphosphate in the cytosol. Adenosyl cobinamide phosphate guanyltransferase (EC 2.7.7.62), encoded by CLJU_RS17490.
- Adenosine-GDP-cobinamide + N1-(alpha-D-ribosyl)-5,6-dimethylbenzimidazole -> Adenosylcobalamin + GMP + H+ in the cytosol. Adenosylcobalamin 5'-phosphate synthase (EC 2.7.8.26), encoded by CLJU_RS17495.
- ATP + Cob(I)alamin + H+ <-> Adenosylcobalamin + Inorganic triphosphate in the cytosol. Cob(I)alamin adenosyltransferase (EC 2.5.1.17), encoded by CLJU_RS15680.
- Cobalt-precorrin 8 <-> Cobyrinate in the cytosol. Precorrin-8X methylmutase (EC 5.4.99.60), encoded by cbiC [CLJU_RS15735].
- 2 ATP + Cobyrinate + 2 L-Glutamine + H2O -> 2 ADP + Cob(II)yrinate a,c diamide + 2 L-Glutamate + H+ + Diphosphate in the cytosol. Cob(II)yrinate a,c-diamide synthase (glutamine-hydrolysing), encoded by CLJU_RS15745.
- 2 Cob(II)yrinate a,c diamide + NADH -> 2 Cob(I)yrinate a,c diamide + H+ + NAD+ in the cytosol. Cob(II)yrinic acid a,c-diamide reductase, no gene assigned.
- ATP + Cob(I)yrinate a,c diamide + H+ -> Adenosyl cobyrinate diamide + Inorganic triphosphate in the cytosol. Cob(I)yrinic acid a,c-diamide adenosyltransferase (EC 2.5.1.17), encoded by CLJU_RS15680.
- Adenosyl cobyrinate diamide + 4 ATP + 4 L-Glutamine + 4 H2O -> Adenosyl-cobyric acid + 4 ADP + 4 L-Glutamate + 4 H+ + 4 Phosphate in the cytosol. Adenosylcobyric acid synthase (glutamine-hydrolysing) (EC 6.3.5.10), encoded by CLJU_RS15780.
- Adenosyl-cobyric acid + D-1-Aminopropan-2-ol O-phosphate + ATP -> Adenosyl cobinamide phosphate + ADP + H+ + Phosphate in the cytosol. Adenosylcobinamide-phosphate synthase (EC 6.3.1.10), encoded by CLJU_RS15775.
- Adenosyl-cobyric acid + 1-Aminopropan-2-ol + ATP -> Adenosyl cobinamide + ADP + H+ + Phosphate in the cytosol. Adenosylcobinamide-phosphate synthase (EC 6.3.1.10), encoded by CLJU_RS15775.
- ATP + Dihydropteroate + L-Glutamate -> ADP + 7,8-Dihydrofolate + H+ + Phosphate in the cytosol. Dihydrofolate synthase (EC 6.3.2.12, 6.3.2.17), encoded by CLJU_RS17100.
- 7,8-Dihydrofolate + H+ + NADPH <-> NADP+ + 5,6,7,8-Tetrahydrofolate in the cytosol. Dihydrofolate reductase (EC 1.5.1.3), encoded by CLJU_RS12050.
- ATP + L-Glutamate + TRNA (Glu) -> AMP + L-Glutamyl-tRNA(Glu) + Diphosphate in the cytosol. Glutamyl-tRNA synthetase (EC 6.1.1.17, 6.1.1.24), encoded by CLJU_RS06575.
- L-Glutamyl-tRNA(Glu) + H+ + NADPH -> L-Glutamate 1-semialdehyde + NADP+ + TRNA (Glu) in the cytosol. Glutamyl-tRNA reductase (EC 1.2.1.70), encoded by CLJU_RS02190.
- L-Glutamate 1-semialdehyde <-> 5-Amino-4-oxopentanoate in the cytosol. Glutamate-1-semialdehyde aminotransferase (EC 5.4.3.8), encoded by CLJU_RS02195.
- 2 5-Amino-4-oxopentanoate -> 2 H2O + H+ + Porphobilinogen in the cytosol. Porphobilinogen synthase (EC 4.2.1.24), encoded by CLJU_RS15750.
- H2O + 4 Porphobilinogen -> Hydroxymethylbilane + 4 Ammonium in the cytosol. Hydroxymethylbilane synthase (EC 2.5.1.61, 4.3.1.8), encoded by CLJU_RS15760.
- Hydroxymethylbilane -> H2O + Uroporphyrinogen III in the cytosol. Uroporphyrinogen-III synthase (EC 4.2.1.75), encoded by CLJU_RS15755.
- 2 S-Adenosyl-L-methionine + Uroporphyrinogen III -> 2 S-Adenosyl-L-homocysteine + Dihydrosirohydrochlorin + H+ in the cytosol. Uroporphyrinogen methyltransferase (EC 2.1.1.107), encoded by CLJU_RS15755.
- Co2+ + Dihydrosirohydrochlorin -> Cobalt-precorrin-2 + 3 H+ in the cytosol. Sirohydrochlorin cobaltochelatase (EC 4.99.1.3), encoded by CLJU_RS15695.
- S-Adenosyl-L-methionine + Cobalt-precorrin-2 -> S-Adenosyl-L-homocysteine + Cobalt-precorrin 3 + H+ in the cytosol. Precorrin-2 C20-methyltransferase (EC 2.1.1.151), encoded by CLJU_RS15715.
- S-Adenosyl-L-methionine + Cobalt-precorrin 3 -> S-Adenosyl-L-homocysteine + Cobalt-precorrin 4 in the cytosol. Precorrin-3B C17-methyltransferase (EC 2.1.1.131), encoded by CLJU_RS15700.
- S-Adenosyl-L-methionine + Cobalt-precorrin 4 -> S-Adenosyl-L-homocysteine + Cobalt-precorrin 5 + H+ in the cytosol. Precorrin-4 C11-methyltransferase (EC 2.1.1.133), encoded by cbiF [CLJU_RS15710].
- S-Adenosyl-L-methionine + Cobalt-precorrin 5 + H2O -> Acetaldehyde + S-Adenosyl-L-homocysteine + Cobalt-precorrin 6 + H+ in the cytosol. Precorrin-5 C1-methyltransferase (EC 2.1.1.-), encoded by CLJU_RS15730 and CLJU_RS15705.
- Cobalt-precorrin 6 + H+ + NADPH -> Cobalt-dihydro-precorrin 6 + NADP+ in the cytosol. Precorrin-6A reductase (EC 1.3.1.54), encoded by CLJU_RS15690.
- Folate + NADPH -> 7,8-Dihydrofolate + NADP+ in the cytosol. Folate reductase (EC 1.5.1.3), encoded by CLJU_RS12050.
- Glyceraldehyde 3-phosphate + H+ + Pyruvate -> CO2 + 1-deoxy-D-xylulose 5-phosphate in the cytosol. 1-deoxy-D-xylulose 5-phosphate synthase (EC 2.2.1.7), encoded by CLJU_RS05470.
- 1-deoxy-D-xylulose 5-phosphate + H+ + NADPH -> 2-C-methyl-D-erythritol 4-phosphate + NADP+ in the cytosol. 1-deoxy-D-xylulose reductoisomerase (EC 1.1.1.267), encoded by CLJU_RS06420.
- 2-C-methyl-D-erythritol 4-phosphate + CTP + H+ -> 4-(cytidine 5'-diphospho)-2-C-methyl-D-erythritol + Diphosphate in the cytosol. 2-C-methyl-D-erythritol 4-phosphate cytidylyltransferase (EC 2.7.7.60), encoded by CLJU_RS20335.
- 4-(cytidine 5'-diphospho)-2-C-methyl-D-erythritol + ATP -> 2-phospho-4-(cytidine 5'-diphospho)-2-C-methyl-D-erythritol + ADP + H+ in the cytosol. 4-(cytidine 5'-diphospho)-2-C-methyl-D-erythritol kinase (EC 2.7.1.148), encoded by CLJU_RS01030.
- 2-phospho-4-(cytidine 5'-diphospho)-2-C-methyl-D-erythritol -> 2-C-methyl-D-erythritol 2,4-cyclodiphosphate + CMP in the cytosol. 2-C-methyl-D-erythritol 2,4-cyclodiphosphate synthase (EC 4.6.1.12), encoded by CLJU_RS00770.
- D-Ribulose 5-phosphate -> 3,4-dihydroxy-2-butanone 4-phosphate + Formate + H+ in the cytosol. 3,4-Dihydroxy-2-butanone-4-phosphate synthase (EC 4.1.99.12), encoded by CLJU_RS10830.
- 4-(1-D-Ribitylamino)-5-aminouracil + 3,4-dihydroxy-2-butanone 4-phosphate -> 6,7-Dimethyl-8-(1-D-ribityl)lumazine + 2 H2O + Phosphate in the cytosol. Riboflavin synthase (EC 2.5.1.9, 2.5.1.78), encoded by ribH [CLJU_RS10825].
- GTP + H2O -> 2-Amino-4-hydroxy-6-(erythro-1,2,3-trihydroxypropyl)dihydropteridine triphosphate + Formate + H+ in the cytosol. GTP cyclohydrolase I (EC 3.5.4.16), encoded by CLJU_RS03120.
- 4-Amino-5-hydroxymethyl-2-methylpyrimidine + ATP -> 4-Amino-2-methyl-5-phosphomethylpyrimidine + ADP + H+ in the cytosol. Hydroxymethylpyrimidine kinase (ATP) (EC 2.7.1.49), encoded by CLJU_RS16285.
- 4-Amino-2-methyl-5-phosphomethylpyrimidine + ATP -> 2-Methyl-4-amino-5-hydroxymethylpyrimidine diphosphate + ADP in the cytosol. Phosphomethylpyrimidine kinase (EC 2.7.4.7), encoded by CLJU_RS16285.
- NAD+ + Pyridoxine 5'-phosphate -> H+ + NADH + Pyridoxal 5'-phosphate in the cytosol. Pyridoxine 5'-phosphate oxidase (anaerboic, no gene assigned.
- ATP + NAD+ -> ADP + H+ + NADP+ in the cytosol. NAD kinase (EC 2.7.1.23), encoded by CLJU_RS05480.
- ATP + Deamino-NAD+ + Ammonium -> AMP + H+ + NAD+ + Diphosphate in the cytosol. NAD synthase (nh3) (EC 6.3.5.1, 6.3.1.5), encoded by CLJU_RS03400.
- ATP + Deamino-NAD+ + L-Glutamine + H2O -> AMP + L-Glutamate + H+ + NAD+ + Diphosphate in the cytosol. Nicotinate-mononucleotide adenylyltransferase (EC 6.3.5.1), encoded by CLJU_RS03400.
- ATP + L-Phenylalanine + TRNA(Phe) -> AMP + L-Phenylalanyl-tRNA(Phe) + Diphosphate in the cytosol. Phenylalanyl-tRNA synthetase (EC 6.1.1.20), encoded by pheS [CLJU_RS16970].
- H2O + Nicotinamide -> Nicotinate + Ammonium in the cytosol. Nicotinamidase (EC 3.5.1.19), encoded by CLJU_RS11390.
- ATP + Riboflavin -> ADP + FMN + H+ in the cytosol. Riboflavin kinase (EC 2.7.1.26), encoded by CLJU_RS06475.
- ATP + FMN + H+ -> FAD + Diphosphate in the cytosol. FMN adenylyltransferase (EC 2.7.7.2), encoded by CLJU_RS06475.
- Dihydroxyacetone phosphate + Iminoaspartate -> 2 H2O + Phosphate + Quinolinate in the cytosol. Quinolinate synthase (EC 2.5.1.72), encoded by CLJU_RS12020.
- ATP + Thiamin -> ADP + H+ + Thiamin monophosphate in the cytosol. Thiamine kinase (EC 2.7.1.89), encoded by CLJU_RS00680.
- ATP + Thiamin monophosphate -> ADP + Thiamine diphosphate in the cytosol. Thiamine-phosphate kinase (EC 2.7.4.16), no gene assigned.
- H+ + L-Threonine O-3-phosphate -> D-1-Aminopropan-2-ol O-phosphate + CO2 in the cytosol. L threonine phosphate decarboxylase (EC 4.1.1.81), encoded by CLJU_RS15770.

Genes: CLJU_RS17490, CLJU_RS01470, CLJU_RS15775, CLJU_RS15780, CLJU_RS17495, CLJU_RS15680, CLJU_RS10840, CLJU_RS15745, CLJU_RS13140, CLJU_RS01030, CLJU_RS15715, CLJU_RS15700, cbiF, CLJU_RS15730, CLJU_RS15705, cbiC, CLJU_RS15690, CLJU_RS12050, CLJU_RS06420, CLJU_RS05470, CLJU_RS10830, CLJU_RS06475, CLJU_RS02195, CLJU_RS17100, CLJU_RS02190, CLJU_RS06575, CLJU_RS03120, CLJU_RS15760, CLJU_RS16285, CLJU_RS05480, CLJU_RS03400, CLJU_RS00770, CLJU_RS20335, pheS, CLJU_RS11390, cobT, CLJU_RS12020, ribH, CLJU_RS00680, CLJU_RS15695, CLJU_RS15770, CLJU_RS15750, CLJU_RS15755